Operon: yjeJ
Species: Escherichia coli K-12 MG1655
Database: RegulonDB 14.5
Location: 4373365-4374234, reverse strand
Promoter sequences: the transcription start is the capital letter

Genes in order:
1. yjeJ (b4145): protein YjeJ

Transcription units:
- yjeJ; repressed by Nac. Weak evidence, PMID 32571968.
